Thermodynamics of the reactions of glycine dehydrogenase (decarboxylating) (EC 1.4.4.2), NIST TECRDB

glycine(aq) + lipoate(aq) = S-aminomethyldihydro--lipoate(aq) + carbon dioxide(aq)
  Liegel J.; "The Equilibrium Constant for the Glycine Synthase Reaction"; Thesis The University of Texas (1985). Method: spectrophotometry and enzymatic assay.
  - K' 0.031, T 311.15 K, pH 6.39, rating A
  - K' 0.0511, T 311.15 K, pH 6.99, rating A
  - K' 0.0302, T 311.15 K, pH 7.01, rating A
  - K' 0.014, T 311.15 K, pH 7.03, rating A
  - K' 0.014, T 311.15 K, pH 7.04, rating A
  - K' 0.00829, T 311.15 K, pH 7.79, rating A
  - K' 0.0197, T 311.15 K, pH 7.18, rating A
  - K' 0.024, T 311.15 K, pH 7.17, rating A
  - K' 0.0222, T 311.15 K, pH 6.39, rating A
  - K' 0.0221, T 311.15 K, pH 6.62, rating A
  - K' 0.0301, T 311.15 K, pH 6.8, rating A
  - K' 0.0344, T 311.15 K, pH 6.99, rating A
  - K' 0.0229, T 311.15 K, pH 7.2, rating A
  - K' 0.0328, T 311.15 K, pH 6.99, rating A
  - K' 0.0465, T 311.15 K, pH 6.83, rating A